# Serine-palmitoyltransferase (SPTLC1, SPTLC3, ssSPTb) complex

Organism: Homo sapiens
Source: CORUM
Cell line: yeast microsomes expressing human SPT subunits
Purification: two hybrid; far western blotting
Reference: PMID 19416851

Serine palmitoyltransferase (SPT) catalyzes the first committed step in sphingolipid biosynthesis. The two small subunit isoforms of SPT, ssSPTa and ssSPTb, share a conserved hydrophobic central domain predicted to reside in the membrane, and each interacts with both hLCB1 and hLCB2. The resulting four SPT isozymes have distinct Acyl-CoA preferences and synthesize different LCBs ( long-chain bases). The most active and selective isozyme was hLCB1-hLCB2a-ssSPTa showing a strong preference for C16-CoA . The hLCB1-hLCB2b-ssSPTa isozyme used C14-CoA as well. The hLCB1-hLCB2a-ssSPTb enzyme showed a clear preference for C18-CoA, whereas the hLCB1-hLCB2b-ssSPTb multimer displayed an ability to use a broader range of acyl-CoAs, without apparent preference. Isozymes containing the ssSPTb subunit preferred longer acyl-CoAs.

Subunits (3):
- SPTLC1 (serine palmitoyltransferase long chain base subunit 1): Serine palmitoyltransferase 1
- SPTSSB (serine palmitoyltransferase small subunit B): Serine palmitoyltransferase small subunit B
- SPTLC3 (serine palmitoyltransferase long chain base subunit 3): Serine palmitoyltransferase 3

Synonyms: hLCB1-hLCB2b-ssSPTb isozyme; SPT complex
Functions: palmitoyltransferase complex; endoplasmic reticulum; palmitoyltransferase activity; sphingolipid biosynthetic process
Disease: HSAN1 (Hereditary sensory autonomic neuropathy 1) is the result of dominant mutations in hLCB1.It has been presumed that these mutations lead to a 50% decrease in SPT activity in all tissues.
